# N-Acetyl-alpha-D-glucosaminyl-(1->4)-beta-D-glucuronosylproteoglycan
KEGG compound C15575

## Properties
- Formula: C14H22NO12R

## Reactions
- UDP-glucuronate + N-Acetyl-alpha-D-glucosaminyl-(1->4)-beta-D-glucuronosylproteoglycan <=> UDP + beta-D-Glucuronosyl-(1->4)-N-acetyl-alpha-D-glucosaminyl-(1->4)-beta-D-glucuronosylproteoglycan (R07335, EC 2.4.1.225)

## Comment
- Generic compound in reaction hierarchy
- R = glycan side-chain of proteoglycan

## Cross-references
- PubChem: 17396567
- ChEBI: 79981
